# Phyllanthostatin A
KEGG compound C10870

Properties
Formula: C29H30O13
Exact mass: 586.1686
Mol weight: 586.54

Classification
Phytochemical compounds > Phenylpropanoids > Lignans > Lignan glycosides

Cross-references
CAS: 119767-19-0
PubChem: 13053
ChEBI: 8178
KNApSAcK: C00002618
NIKKAJI: J2.394.762E
